Critical Insights into Cardiovascular Disease from Basic Research on the Oxidation of Phospholipids: the Gamma-Hydroxyalkenal Phospholipid Hypothesis
Critical Insights into Cardiovascular Disease from Basic Research on the Oxidation of Phospholipids: the γ-Hydroxyalkenal Phospholipid Hypothesis. Robert G. Salomon, et al. Chem Res Toxicol. ;24(11):1791-1802. PMC3221896, F4

Monocytes and endothelial cells contribute to one pathway leading to oxidation of low-density lipoprotein (LDL) by iNOS- or eNOS-promoted generation of NO that is converted into the reactive nitrogen radical •NO2 by myeloperoxidase (MPO)-catalyzed reaction with H2O2. Low levels of oxidatively truncated phospholipids, present in minimally oxidized (mox)LDL, are sufficient to promote adhesion of monocytes to the vascular endothelium that facilitates extravasation into the subendothelial space where they become macrophages. There a family of γ-oxygenated-α,β-unsaturated aldehydic and carboxylic oxidatively truncated phospholipids (oxPCCD36) – that protrude like whiskers from the outer shell of oxLDL – bind strongly with the scavenger receptor CD36, promoting endocytosis of oxLDL by the macrophages and leading to foam cell formation and atherogenesis. Illustration by David Schumick, BS, CMI. Reprinted with the permission of the Cleveland Clinic Center for Medical Art & Photography © 2011. All Rights Reserved.
